Pathway figure: Synthesis of E- and Z-trisubstituted alkenes by catalytic cross-metathesis
Paper: Synthesis of E- and Z-trisubstituted alkenes by catalytic cross-metathesis. Thach T. Nguyen, et al. Nature. 2017 Dec 20;552(7685):347-354. PMC5967255, F1

Caption: Cross-metathesis between v and 1a via symmetrical metallacyclobutane iv′ (pathway on the right, in black) is more likely than one entailing the intermediacy of complex iv″ (pathway on the left, in red). This is as a result of greater steric pressure between the Ca substituent and the sizeable aryloxide ligand [see: Nguyen, T. T., Koh, M. J., Shen, X., Romiti, F., Schrock, R. R. & Hoveyda, A. H. Science 352, 569–575 (2016)]. Cycloreversion of iv′ would then re-generate v and afford 1a (nonproductive process).
